An enzyme

Reaction:
- (5Z,13E)-(15S)-9alpha,11alpha-epidioxy-15-hydroxyprosta-5,13-dienoate = (5Z,13E)-(15S)-11alpha,15-dihydroxy-9-oxoprosta-5,13-dienoate

Reactions in KEGG:
- Prostaglandin H2 <=> Prostaglandin E2 (R02265)

Substrates:
- (5Z,13E)-(15S)-9alpha,11alpha-epidioxy-15-hydroxyprosta-5,13-dienoate

Products:
- (5Z,13E)-(15S)-11alpha,15-dihydroxy-9-oxoprosta-5,13-dienoate

Pathways:
- Arachidonic acid metabolism (map00590)
- Metabolic pathways (map01100)

The enzyme described above: prostaglandin-E synthase
EC 5.3.99.3
Class: Isomerases > Intramolecular oxidoreductases > Other intramolecular oxidoreductases
Systematic name: (5Z,13E)-(15S)-9alpha,11alpha-epidioxy-15-hydroxyprosta-5,13-dienoate E-isomerase
Also called: prostaglandin-H2 E-isomerase; endoperoxide isomerase; endoperoxide isomerase; prostaglandin R-prostaglandin E isomerase; prostaglandin endoperoxide E isomerase; PGE isomerase; PGH-PGE isomerase; PGE2 isomerase; prostaglandin endoperoxide E2 isomerase; prostaglandin H-E isomerase

Comment:
- Brings about the opening of the epidioxy bridge. Requires glutathione.

Orthologs:
- cytosolic prostaglandin-E synthase (PTGES3, K15730): human PTGES3
- microsomal prostaglandin-E synthase 1 (PTGES, K15729): human PTGES
- microsomal prostaglandin-E synthase 2 (PTGES2, K05309): human PTGES2; Arabidopsis AT5G42150

History:
- EC 5.3.99.3 created 1976, modified 1990

References:
- Ogino N et al. Prostaglandin endoperoxide E isomerase from bovine vesicular gland microsomes, a glutathione-requiring enzyme. J Biol Chem 252:890-5 (1977) PMID:838703
- Tanaka Y et al. Immunochemical and kinetic evidence for two different prostaglandin H-prostaglandin E isomerases in sheep vesicular gland microsomes. J Biol Chem 262:1374-81 (1987) PMID:3100531
